CCR1: innate immunity interactions
Curated in InnateDB. Organism: Homo sapiens.

- CCL14 interacts with CCR1 (physical association). biochemical, PMID 9346309; experimental interaction detection, PMID 9687537; competition binding, pro-B cell, peripheral blood, PMID 12381680; competition binding, epithelial cell, ovary cell line, PMID 9346309; competition binding, monocyte, peripheral blood, PMID 15905581; fluorescence technology, osteosarcoma cell line, PMID 9548457
- CCL16 interacts with CCR1 (physical association). biochemical, PMID 11470772; biochemical, PMID 10910894; fluorescence technology, PMID 11470772; competition binding, PMID 11470772; unspecified method, PMID 11470772
- CCL2 interacts with CCR1 (physical association). competition binding, kidney cell line, PMID 9115216; biochemical, PMID 9115216
- CCL23 interacts with CCR1 (physical association). competition binding, pro-B cell, peripheral blood, PMID 12381680; unspecified method, monocyte, peripheral blood, PMID 15905581; fluorescence technology, osteosarcoma cell line, PMID 9558365
- CCL26 interacts with CCR1 (physical association; CCL26 dna). competition binding, precursor B cell, PMID 15039444
- CCL3 physically interacts with CCR1 (physical interaction). competition binding, kidney cell line, PMID 7545673
- CCL4 interacts with CCR1 (physical association). biochemical, PMID 10910894; competition binding, pro-B cell, peripheral blood, PMID 12381680; biochemical, PMID 7545673
- CCR1 interacts with CCL3 (physical association). experimental interaction detection, PMID 10498628; biochemical, PMID 9336350; experimental interaction detection, PMID 9207005; biochemical, PMID 7622448; experimental interaction detection, PMID 9687537; experimental interaction detection, PMID 10488147; experimental interaction detection, PMID 9169459; biochemical, PMID 10910894; scintillation proximity assay, pro-B cell, peripheral blood, PMID 12381680; competition binding, pro-B cell, peripheral blood, PMID 12381680; competition binding, kidney cell line, PMID 8530354; competition binding, kidney cell line, PMID 9115216; competition binding, fibroblast, kidney, PMID 23765404; biochemical, PMID 7545673; biochemical, PMID 9115216; experimental interaction detection, PMID 8530354
- CCR1 interacts with CCL5 (physical association). biochemical, PMID 9336350; biochemical, PMID 10910894; biochemical, PMID 7622448; competition binding, kidney cell line, PMID 8530354; competition binding, kidney cell line, PMID 9115216; biochemical, PMID 7545673; biochemical, PMID 9115216; experimental interaction detection, PMID 8530354
- CCR1 interacts with CCL7 (physical association). biochemical, PMID 9336350; competition binding, kidney cell line, PMID 7545673; competition binding, pro-B cell, peripheral blood, PMID 12381680; competition binding, kidney cell line, PMID 8530354; experimental interaction detection, PMID 8530354; biochemical, PMID 7545673
- CCR1 interacts with CCL8 (physical association). competition binding, kidney cell line, PMID 9115216; biochemical, PMID 9115216
- CCR1 interacts with PLP2 (physical association). coimmunoprecipitation, epithelial cell, embryonic kidney cell line, PMID 15474493; two hybrid, fibroblast, kidney, PMID 15474493
- CCR1 physically interacts with CCL5 (physical interaction). competition binding, kidney cell line, PMID 7545673; pull down, PMID 11449371; pull down, PMID 11116158
- CREB3 interacts with CCR1 (physical association). two hybrid, epithelial cell, embryonic kidney cell line, PMID 15001559; coimmunoprecipitation, epithelial cell, embryonic kidney cell line, PMID 15001559
- GATA3 interacts with CCR1 (physical association; CCR1 dna). chromatin immunoprecipitation assay, T-helper 1 cell, peripheral blood, PMID 23232398
- TBX21 interacts with CCR1 (physical association; CCR1 dna). chromatin immunoprecipitation assay, T-helper 1 cell, peripheral blood, PMID 23232398